MNXR170431: reaction in the MetaNetX namespace

Reaction: (3R)-hydroxy-5-methylhexanoyl-[ACP] = (2E)-5-methylhexenoyl-[ACP] + H2O
Not balanced or not checked.

The same reaction in each source database:
- Rhea 55128: (3R)-hydroxy-5-methylhexanoyl-[ACP] = (2E)-5-methylhexenoyl-[ACP] + H2O
